2-amino-(1,6-dimethylfuro(3,2-e)imidazo(4,5-b))pyridine
Homo sapiens, Comparative Toxicogenomics Database, MeSH C412490

Interactions in context:
- 2-amino-(1,6-dimethylfuro(3,2-e)imidazo(4,5-b))pyridine inhibits the reaction [Estradiol results in increased activity of ESR1 protein] (PMID 16533016)
